Pathway: LPS lipid A biosynthesis
Organism: Shewanella denitrificans (strain OS217 / ATCC BAA-1090 / DSM 15013)

Class: Bacterial outer membrane biogenesis

Member: Bifunctional protein GlmU, gene glmU (Sden_3748), UniProt Q12HQ5, EC 2.7.7.23, 2.3.1.157
  alpha-D-glucosamine 1-phosphate + acetyl-CoA = N-acetyl-alpha-D-glucosamine 1-phosphate + CoA + H(+) [RHEA:13725]
  N-acetyl-alpha-D-glucosamine 1-phosphate + UTP + H(+) = UDP-N-acetyl-alpha-D-glucosamine + diphosphate [RHEA:13509]
  Cofactors: Mg(2+)
  Location: Cytoplasm
  Function: Catalyzes the last two sequential reactions in the de novo biosynthetic pathway for UDP-N-acetylglucosamine (UDP-GlcNAc). The C-terminal domain catalyzes the transfer of acetyl group from acetyl coenzyme A to glucosamine-1-phosphate (GlcN-1-P) to produce N-acetylglucosamine-1-phosphate (GlcNAc-1-P), which is converted into UDP-GlcNAc by the transfer of uridine 5-monophosphate (from uridine 5-triphosphate), a reaction catalyzed by the N-terminal domain.
  Evidence for the pathway: by sequence model
Member: UDP-3-O-acylglucosamine N-acyltransferase, gene lpxD (Sden_1564), UniProt Q12NX7, EC 2.3.1.191
  a UDP-3-O-[(3R)-3-hydroxyacyl]-alpha-D-glucosamine + a (3R)-hydroxyacyl-[ACP] = a UDP-2-N,3-O-bis[(3R)-3-hydroxyacyl]-alpha-D-glucosamine + holo-[ACP] + H(+) [RHEA:53836]
  Function: Catalyzes the N-acylation of UDP-3-O-acylglucosamine using 3-hydroxyacyl-ACP as the acyl donor. Is involved in the biosynthesis of lipid A, a phosphorylated glycolipid that anchors the lipopolysaccharide to the outer membrane of the cell.
  Evidence for the pathway: by sequence model
